Diagram of the steroid hormone biosynthetic pathway in the human adrenal cortex
Regulation of Adrenocortical Steroid Hormone Production by RhoA-Diaphanous 1 Signaling and the Cytoskeleton. Marion B. Sewer, et al. Mol Cell Endocrinol. ;371(0):79-86. PMC3926866, F1

Text mining of the figure suggests these Homo sapiens genes: CYP17A1, CYP11A1, HSD3B2, CYP21A2, CYP11B1, CYP11B2
Text mining of the figure suggests these Mus musculus genes: Cyp17a1, Cyp11a1, Hsd3b2, Cyp11b1, Cyp11b2
